Pathway figure: Functions of p12 and p8
Paper: Orf-I and Orf-II-Encoded Proteins in HTLV-1 Infection and Persistence. Dustin Edwards, et al. Viruses. 2011 Jun;3(6):861-885. PMC3185781, F2

Caption: Functions of p12 and p8. In the ER, p12 is proteolytically cleaved at the amino terminus to generate p8, which traffics to the cell surface through the secretory pathway. (1) In the ER, p12 mediates Ca2+ release, which enables (2) either calcineurin binding of NFAT and subsequent dephosphorylation, nuclear translocation, and upregulation of the IL-2 gene, or p12 binding to calcineurin and inhibition of NFAT activation. (3) Upon trafficking through the secretory pathway, p8 localizes at the immunological synapse where it interacts with LAT and inhibits proximal TCR signaling. (4) In the ER, p12 binds the immature heavy chains of the MHC-I and prevents their interactions with the β2-microglobulin, leading MHC-I degradation by the proteosome. (5) At the cell surface, p8 increases the clustering of LFA-1 and the formation of intracellular conduits and facilitates viral transmission to target cells.
